The Polyoma Virus SV40 ER Penetration Channel (VPEC) Family (TC 1.P.1)
============================================================

Transporter Classification Database family. Class 1: Channels/Pores; subclass 1.P: .

The Polyoma Virus SV40 ER Penetration Channel (VPEC) Family

Non-enveloped polyoma virus SV40 penetrates the endoplasmic reticulum (ER) membrane to reach the cytosol and cause infection. Inoue and Tsai 2017 demonstrated that SV40 creates its own membrane penetration structure by mobilizing host cell transmembrane proteins to distinct puncta in the ER membrane, called foci, that likely function as the cytosol entry sites. The DnaJ homolog subfamily B, member 12, B12 (DnaJ-B12), is a transmembrane J-protein of 375 aas and 1 TMS that mobilizes into the foci to promote cytosolic entry of SV40. Inoue and Tsai 2017 identified two closely related ER membrane proteins, Erlin1 and Erlin2 (Erlin1/2) as B12-interaction partners. SV40 recruits B12 to the foci by inducing release of this J-protein from Erlin1/2. Thus, a non-enveloped virus promotes its own membrane translocation by triggering the release and recruitment of critical transport factors to the ER membrane.

Ravindran et al. 2017 probed how SV40 penetrates the endoplasmic reticulum (ER) membrane to reach the cytosol. They found that the microtubule-based motor kinesin-1 is recruited to the ER membrane by binding to the transmembrane J-protein B14. Strikingly, this motor facilitates SV40 ER-to-cytosol transport by constructing a penetration site on the ER membrane called a 'focus'. Neither kinesin-2, kinesin-3 nor kinesin-5 promoted foci formation or infection. The specific use of kinesin-1 is due to its unique ability to select posttranslationally modified microtubules for cargo transport and thereby spatially restrict focus formation to the perinucleus. These findings support the idea of a 'tubulin code' for motor-dependent trafficking and establish a distinct kinesin-1 function in which a motor is exploited to create a viral membrane penetration site (Ravindran et al. 2017).